# CNTF
Type: protein
Organism: Homo sapiens
Identifier: P26441
Protein name: Ciliary neurotrophic factor

Targets:
- CNTF up-regulates CNTFR by binding. PMID 10812968, PMID 10966616
- CNTF up-regulates CRLF1 by binding. PMID 11294841
- CNTF up-regulates IL6ST by binding. PMID 9143707
- CNTF up-regulates LIFR by binding. PMID 10966616